Caption: Schematic diagram of the biosynthetic pathway and the overall engineering strategy of surfactin in Bacillus subtilis. yvkC, gene encoding phosphotransferase; ppsABCDE, the operon encoding plipastatin synthetase; yrpC, gene encoding L-glutamate racemase (non-essential gene); racE, gene encoding L-glutamate racemase (essential gene); sfp*, gene encoding active phosphopantetheinyl transferase; srfAA-srfAB-srfAC-srfAD, the operon encoding surfactin synthetase; yfiS, gene encoding the surfactin transporter
Paper: Improving Surfactin Production in Bacillus subtilis 168 by Metabolic Engineering. Zihao Guo, et al. Microorganisms. 2024 May;12(5). PMC11124408, F1
Pathway figure: Biosynthetic pathway and the overall engineering strategy of surfactin in Bacillus subtilis
